# NADH-ubiquinone oxidoreductase chain 5 (gene ND5, UniProt Q45MA2, BMDBP00342)

Organism: Bos taurus
Type: enzyme
General function: Energy production and conversion
Specific function: Core subunit of the mitochondrial membrane respiratory chain NADH dehydrogenase (Complex I) that is believed to belong to the minimal assembly required for catalysis. Complex I functions in the transfer of electrons from NADH to the respiratory chain. The immediate electron acceptor for the enzyme is believed to be ubiquinone.

## Associated metabolites
Ubiquinol; QH2; NADH; Ubiquinone; Ubiquinol-6